iND750: Transport, Extracellular
Organism: Saccharomyces cerevisiae S288C
113 reactions and 82 genes.

- Acetate [extracellular space] + H+ [extracellular space] ⇌ Acetate [cytosol] + H+ [cytosol]. Acetate reversible transport via proton symport, encoded by BPH1 [YCR032W]. MetaNetX MNXR95429.
- Adenine [extracellular space] + H+ [extracellular space] → Adenine [cytosol] + H+ [cytosol]. Adenine transport in via proton symport, encoded by FCY22 [YER060W_A] or FCY2 [YER056C] or TPN1 [YGL186C] or FCY21 [YER060W]. Rhea 28722, 28720; MetaNetX MNXR95446.
- Adenosine [extracellular space] + H+ [extracellular space] → Adenosine [cytosol] + H+ [cytosol]. Adenosine transport in via proton symport, no gene assigned. Rhea 29988, 29990; MetaNetX MNXR95461.
- D Arabinose [extracellular space] ⇌ D Arabinose [cytosol]. D arabinose reversible transport, no gene assigned. MetaNetX MNXR95912.
- L-Arabinose [extracellular space] ⇌ L-Arabinose [cytosol]. L arabinoase extracellular transport, no gene assigned. MetaNetX MNXR95913.
- L-Arginine [extracellular space] + H+ [extracellular space] ⇌ L-Arginine [cytosol] + H+ [cytosol]. L arganine reversible transport via proton symport, encoded by GAP1 [YKR039W] or ALP1 [YNL270C] or CAN1 [YEL063C]. MetaNetX MNXR95953.
- L-Asparagine [extracellular space] + H+ [extracellular space] ⇌ L-Asparagine [cytosol] + H+ [cytosol]. L asparagine reversible transport via proton symport, encoded by DIP5 [YPL265W] or GAP1 [YKR039W] or GNP1 [YDR508C] or AGP1 [YCL025C]. MetaNetX MNXR96066.
- L-Aspartate [extracellular space] + H+ [extracellular space] ⇌ L-Aspartate [cytosol] + H+ [cytosol]. L aspartate reversible transport via proton symport, encoded by AGP3 [YFL055W] or DIP5 [YPL265W] or GAP1 [YKR039W]. MetaNetX MNXR96106.
- 5-Amino-4-oxopentanoate [extracellular space] + H+ [extracellular space] → 5-Amino-4-oxopentanoate [cytosol] + H+ [cytosol]. 5 Aminolevulinate transport in via proton symport, encoded by UGA4 [YDL210W]. MetaNetX MNXR95061.
- 8-Amino-7-oxononanoate [extracellular space] + H+ [extracellular space] ⇌ 8-Amino-7-oxononanoate [cytosol] + H+ [cytosol]. 8 Amino 7 oxononanoate reversible transport via proton symport, no gene assigned. MetaNetX MNXR95113.
- L Arabinitol [extracellular space] ⇌ L Arabinitol [cytosol]. L arabinitol transport via passive diffusion, no gene assigned. MetaNetX MNXR95190.
- H+ [extracellular space] + Myo-Inositol [extracellular space] → H+ [cytosol] + Myo-Inositol [cytosol]. Inositol transport in via proton symport, encoded by ITR1 [YDR497C] or ITR2 [YOL103W]. MetaNetX MNXR100841.
- H+ [extracellular space] + Inosine [extracellular space] → H+ [cytosol] + Inosine [cytosol]. Inosine transport in via proton symport, no gene assigned. Rhea 29965, 29964; MetaNetX MNXR100850.
- H+ [extracellular space] + Potassium [extracellular space] ⇌ H+ [cytosol] + Potassium [cytosol]. Potassium reversible transport  via proton symport, no gene assigned. Rhea 28490, 28493; MetaNetX MNXR100951.
- H+ [extracellular space] + L-Leucine [extracellular space] ⇌ H+ [cytosol] + L-Leucine [cytosol]. L leucine reversible transport via proton symport, encoded by BAP3 [YDR046C] or GNP1 [YDR508C] or TAT1 [YBR069C] or BAP2 [YBR068C] or AGP1 [YCL025C] or GAP1 [YKR039W]. MetaNetX MNXR101055.
- H+ [extracellular space] + L-Lysine [extracellular space] ⇌ H+ [cytosol] + L-Lysine [cytosol]. L lysine reversible transport via proton symport, encoded by GAP1 [YKR039W] or LYP1 [YNL268W]. Rhea 28913, 28914; MetaNetX MNXR101266.
- H+ [extracellular space] + L-Lactate [extracellular space] ⇌ H+ [cytosol] + L-Lactate [cytosol]. L lactate reversible transport via proton symport, encoded by JEN1 [YKL217W]. Rhea 29418, 29415; MetaNetX MNXR101277.
- H+ [extracellular space] + Maltose [extracellular space] → H+ [cytosol] + Maltose [cytosol]. Maltose transport in via proton symport, encoded by MAL31 [YBR298C] or MPH2 [YDL247W] or MPH3 [YJR160C] or MAL11 [YGR289C]. MetaNetX MNXR101365.
- H+ [extracellular space] + L-Malate [extracellular space] ⇌ H+ [cytosol] + L-Malate [cytosol]. L malate reversible transport via proton symport, no gene assigned. MetaNetX MNXR101372.
- 2-Oxoglutarate [cytosol] + L-Malate [extracellular space] ⇌ 2-Oxoglutarate [extracellular space] + L-Malate [cytosol]. Alpha ketoglutaratemalate transporter, no gene assigned. MetaNetX MNXR95659.
- 2-Oxoglutarate [extracellular space] + H+ [extracellular space] ⇌ 2-Oxoglutarate [cytosol] + H+ [cytosol]. 2 oxoglutarate reversible transport via symport, no gene assigned. Rhea 29011, 29013; MetaNetX MNXR95661.
- H+ [extracellular space] + D-Mannose [extracellular space] → H+ [cytosol] + D-Mannose [cytosol]. D mannose transport in via proton symport, encoded by HXT16 [YJR158W] or HXT5 [YHR096C] or HXT11 [YOL156W] or HXT17 [YNR072W] or HXT3 [YDR345C] or HXT6 [YDR343C] or HXT10 [YFL011W] or HXT9 [YJL219W] or HXT8 [YJL214W] or HXT2 [YMR011W] or HXT1 [YHR094C] or HXT13 [YEL069C] or HXT7 [YDR342C] or HXT4 [YHR092C] or HXT15 [YDL245C]. MetaNetX MNXR101403.
- H+ [extracellular space] + Melibiose [extracellular space] → H+ [cytosol] + Melibiose [cytosol]. Melibiose transport in via symport, no gene assigned. MetaNetX MNXR138587.
- O2 [extracellular space] ⇌ O2 [cytosol]. O2 transport  diffusion, no gene assigned. MetaNetX MNXR102090.
- Octadecanoate (n-C18:0) [extracellular space] → Octadecanoate (n-C18:0) [cytosol]. Octadecanoate  n C180  transport in via uniport, no gene assigned. Rhea 39807, 39808; MetaNetX MNXR99109.
- Octadecenoate (n-C18:1) [extracellular space] → Octadecenoate (n-C18:1) [cytosol]. Octadecenoate  n C181  transport in via uniport, no gene assigned. Rhea 33658, 33655; MetaNetX MNXR99110.
- Octadecadienoate n C182 [extracellular space] → Octadecadienoate n C182 [cytosol]. Octadecynoate  n C182  transport in via uniport, no gene assigned. MetaNetX MNXR102144.
- H+ [extracellular space] + Ornithine [extracellular space] ⇌ H+ [cytosol] + Ornithine [cytosol]. Orntithine reversible transport in via proton symport, encoded by GAP1 [YKR039W] or CAN1 [YEL063C]. MetaNetX MNXR102224.
- Adenosine 3',5'-bisphosphate [extracellular space] ⇌ Adenosine 3',5'-bisphosphate [cytosol]. PAP reversible uniport, no gene assigned. MetaNetX MNXR102382.
- D-Sorbitol [extracellular space] ⇌ D-Sorbitol [cytosol]. D sorbitol transport via passive diffusion, no gene assigned. MetaNetX MNXR104288.
- L Sorbitol [extracellular space] ⇌ L Sorbitol [cytosol]. L sorbitol transport via passive diffusion, no gene assigned. MetaNetX MNXR104289.
- H+ [extracellular space] + L-Serine [extracellular space] ⇌ H+ [cytosol] + L-Serine [cytosol]. L serine reversible transport via proton symport, encoded by AGP1 [YCL025C] or AGP3 [YFL055W] or DIP5 [YPL265W] or GNP1 [YDR508C] or GAP1 [YKR039W]. Rhea 28888, 28887; MetaNetX MNXR104352.
- Sulfate [extracellular space] → Sulfate [cytosol]. Sulfate irreversible uniport, encoded by SUL1 [YBR294W] or SUL2 [YLR092W] or VSB1 [YGR125W]. Rhea 34983, 34984; MetaNetX MNXR104469.
- H+ [extracellular space] + Spermidine [extracellular space] → H+ [cytosol] + Spermidine [cytosol]. Spermidine transport, no gene assigned. MetaNetX MNXR104496.
- Spermine [extracellular space] → Spermine [cytosol]. Absorption for spermine across the basolateral side, no gene assigned. MetaNetX MNXR104502.
- L Sorbose [extracellular space] ⇌ L Sorbose [cytosol]. L sorbose reversible transport, no gene assigned. MetaNetX MNXR104533.
- H+ [extracellular space] + Succinate [extracellular space] ⇌ H+ [cytosol] + Succinate [cytosol]. Succinate transport via proton symport, no gene assigned. MetaNetX MNXR104622.
- H+ [extracellular space] + Sucrose [extracellular space] → H+ [cytosol] + Sucrose [cytosol]. Sucrose transport in via proton symport, no gene assigned. MetaNetX MNXR104640.
- 4-Aminobutanoate [extracellular space] + H+ [extracellular space] → 4-Aminobutanoate [cytosol] + H+ [cytosol]. 4 aminobutyrate reversible transport in via proton symport, encoded by PUT4 [YOR348C] or UGA4 [YDL210W]. Rhea 28916, 28917; MetaNetX MNXR94994.
- Acetaldehyde [extracellular space] ⇌ Acetaldehyde [cytosol]. Acetaldehyde reversible transport, no gene assigned. MetaNetX MNXR95212.
- L-Alanine [extracellular space] + H+ [extracellular space] ⇌ L-Alanine [cytosol] + H+ [cytosol]. L alanine reversible transport via proton symport, encoded by TAT2 [YOL020W] or GAP1 [YKR039W] or AGP1 [YCL025C] or DIP5 [YPL265W] or PUT4 [YOR348C]. Rhea 29446, 29444; MetaNetX MNXR95704.
- Allantoin [extracellular space] → Allantoin [cytosol]. Allantoin irreversible uniport, encoded by DAL4 [YIR028W]. MetaNetX MNXR95771.
- Allantoate [extracellular space] → Allantoate [cytosol]. Allantoate irreversible uniport, encoded by DAL5 [YJR152W]. MetaNetX MNXR95773.
- S-Adenosyl-L-methionine [extracellular space] + H+ [extracellular space] → S-Adenosyl-L-methionine [cytosol] + H+ [cytosol]. S adenosyl L methionine transport in via proton symport, encoded by SAM3 [YPL274W]. MetaNetX MNXR95810.
- ATP [cytosol] + H2O [cytosol] → ADP [cytosol] + H+ [extracellular space] + Phosphate [cytosol]. ATPase  cytosolic (EC 3.6.1.5, 3.6.3.34, 3.6.3.20, 3.6.3.53, 3.6.3.8, 3.6.3.32, 3.6.4.12, 3.6.3.48, 3.6.3.40, 3.6.3.9, 3.6.3.23, 3.6.3.22, 3.6.3.54, 3.6.3.1, 3.6.1.8, 3.6.3.29, 3.6.3.17, 3.6.3.50, 3.6.3.39, 3.6.3.19, 3.6.3.4, 3.6.3.35, 3.6.3.16, 3.6.4.4, 3.6.3.37, 3.6.4.8, 3.6.3.31, 3.6.3.6, 3.6.4.5, 3.6.3.52, 3.6.3.2, 3.6.3.14, 3.6.3.51, 3.6.3.25, 3.6.3.38, 3.6.3.33, 3.6.3.43, 3.6.4.10, 3.6.4.13, 3.6.3.3, 3.6.3.10, 3.6.3.24, 3.6.3.44, 3.6.3.15, 3.6.3.5, 3.6.1.3, 3.6.1.15, 3.6.4.2, 3.6.4.3, 3.6.3.42, 3.6.3.11, 3.6.3.28, 3.6.3.30, 3.6.4.1, 3.6.4.11, 3.6.3.47, 3.6.4.6, 3.6.3.36, 3.6.3.21, 3.6.3.12, 3.6.3.18, 3.6.3.26, 3.6.3.27, 3.6.3.7, 3.6.4.9, 3.6.4.7, 3.6.3.46, 3.6.3.41, 3.6.3.49), encoded by (PMA2 [YPL036W] and PMP1 [YCR024C_A] and PMP2 [YEL017C_A]) or (PMA1 [YGL008C] and PMP1 [YCR024C_A] and PMP2 [YEL017C_A]). Rhea 13066, 13065; KEGG R00086; MetaNetX MNXR96131.
- Biotin [extracellular space] + H+ [extracellular space] → Biotin [cytosol] + H+ [cytosol]. Biotin uptake, encoded by VHT1 [YGR065C] or BIO5 [YNR056C]. MetaNetX MNXR96334.
- Choline [extracellular space] + H+ [extracellular space] → Choline [cytosol] + H+ [cytosol]. Choline transport via proton symport, encoded by HNM1 [YGL077C]. Rhea 28843, 28845; MetaNetX MNXR96692.
- Citrate [extracellular space] + H+ [extracellular space] ⇌ Citrate [cytosol] + H+ [cytosol]. Citrate reversible transport via symport, no gene assigned. Rhea 32126, 32123; MetaNetX MNXR96746.
- CO2 [extracellular space] ⇌ CO2 [cytosol]. CO2 transporter via diffusion, no gene assigned. MetaNetX MNXR96810.
- L-Carnitine [extracellular space] ⇌ L-Carnitine [cytosol]. L carnitine reversible transport, encoded by AGP2 [YBR132C]. Rhea 34962, 34960; MetaNetX MNXR96906.
- Cytosine [extracellular space] + H+ [extracellular space] → Cytosine [cytosol] + H+ [cytosol]. Cytosine transport in via proton symport, encoded by TPN1 [YGL186C] or FCY22 [YER060W_A] or FCY21 [YER060W] or FCY2 [YER056C]. Rhea 29937, 29935; MetaNetX MNXR96929.
- L-Cysteine [extracellular space] + H+ [extracellular space] ⇌ L-Cysteine [cytosol] + H+ [cytosol]. L cysteine reversible transport via proton symport, encoded by TAT2 [YOL020W] or BAP3 [YDR046C] or GAP1 [YKR039W] or BAP2 [YBR068C] or GNP1 [YDR508C] or TAT1 [YBR069C]. MetaNetX MNXR97027.
- Cytidine [extracellular space] + H+ [extracellular space] → Cytidine [cytosol] + H+ [cytosol]. Cytidine transport in via proton symport, no gene assigned. Rhea 29986, 29984; MetaNetX MNXR97044.
- Deoxyadenosine [extracellular space] + H+ [extracellular space] → Deoxyadenosine [cytosol] + H+ [cytosol]. Deoxyadenosine transport in via proton symport, no gene assigned. Rhea 29982, 29979; MetaNetX MNXR97080.
- 7,8-Diaminononanoate [extracellular space] + H+ [extracellular space] ⇌ 7,8-Diaminononanoate [cytosol] + H+ [cytosol]. 7 8 Diaminononanoate reversible transport via proton symport, no gene assigned. MetaNetX MNXR97137.
- Deoxycytidine [extracellular space] + H+ [extracellular space] → Deoxycytidine [cytosol] + H+ [cytosol]. Deoxycytidine transport in via proton symport, no gene assigned. Rhea 29975, 29976; MetaNetX MNXR97209.
- Deoxyguanosine [extracellular space] + H+ [extracellular space] → Deoxyguanosine [cytosol] + H+ [cytosol]. Deoxyguanosine transport in via proton symport, no gene assigned. MetaNetX MNXR97325.
- Deoxyinosine [extracellular space] + H+ [extracellular space] → Deoxyinosine [cytosol] + H+ [cytosol]. Deoxyinosine transport in via proton symport, no gene assigned. Rhea 29971, 29972; MetaNetX MNXR97465.
- DTTP [extracellular space] ⇌ DTTP [cytosol]. DTTP reversible uniport, no gene assigned. MetaNetX MNXR97810.
- Deoxyuridine [extracellular space] + H+ [extracellular space] → Deoxyuridine [cytosol] + H+ [cytosol]. Deoxyuridine transport in via proton symport, no gene assigned. Rhea 29970, 29969; MetaNetX MNXR97820.
- Ergosterol [extracellular space] ⇌ Ergosterol [cytosol]. Ergosterol reversible transport, encoded by AUS1 [YOR011W]. MetaNetX MNXR97950.
- Ethanol [extracellular space] ⇌ Ethanol [cytosol]. Ethanol reversible transport, no gene assigned. Rhea 35269, 35267; MetaNetX MNXR97980.
- Formate [extracellular space] ⇌ Formate [cytosol]. Formate transport via diffusion, no gene assigned. Rhea 29681, 29680; MetaNetX MNXR99620.
- D-Fructose [extracellular space] + H+ [extracellular space] → D-Fructose [cytosol] + H+ [cytosol]. D fructose transport in via proton symport, encoded by HXT16 [YJR158W] or HXT5 [YHR096C] or HXT11 [YOL156W] or HXT17 [YNR072W] or HXT3 [YDR345C] or HXT6 [YDR343C] or HXT10 [YFL011W] or HXT9 [YJL219W] or HXT8 [YJL214W] or HXT2 [YMR011W] or HXT1 [YHR094C] or HXT13 [YEL069C] or HXT7 [YDR342C] or HXT4 [YHR092C] or HXT15 [YDL245C]. MetaNetX MNXR99664.
- Fumarate [extracellular space] + H+ [extracellular space] ⇌ Fumarate [cytosol] + H+ [cytosol]. Fumarate reversible transport via symport, no gene assigned. MetaNetX MNXR99713.
- D-Galactose [extracellular space] + H+ [extracellular space] → D-Galactose [cytosol] + H+ [cytosol]. D galactose transport in via proton symport, encoded by STL1 [YDR536W] or HXT14 [YNL318C] or GAL2 [YLR081W] or HXT11 [YOL156W] or HXT10 [YFL011W] or HXT9 [YJL219W]. Rhea 29019, 29022; MetaNetX MNXR100026.
- D-Glucosamine 6-phosphate [extracellular space] ⇌ D-Glucosamine 6-phosphate [cytosol]. D glucosamine 6 phosphate reversible uniport, no gene assigned. MetaNetX MNXR100031.
- Glycolaldehyde [extracellular space] ⇌ Glycolaldehyde [cytosol]. Glycoaldehydye reversible transport, no gene assigned. MetaNetX MNXR100061.
- D-Glucose [extracellular space] → D-Glucose [cytosol]. Glucose transport  uniport, encoded by HXT2 [YMR011W] or HXT15 [YDL245C] or HXT9 [YJL219W] or GAL2 [YLR081W] or HXT4 [YHR092C] or HXT8 [YJL214W] or HXT5 [YHR096C] or HXT13 [YEL069C] or HXT11 [YOL156W] or HXT10 [YFL011W] or HXT3 [YDR345C] or HXT6 [YDR343C] or HXT7 [YDR342C] or HXT16 [YJR158W] or STL1 [YDR536W] or HXT17 [YNR072W] or HXT1 [YHR094C]. MetaNetX MNXR100188.
- L-Glutamine [extracellular space] + H+ [extracellular space] ⇌ L-Glutamine [cytosol] + H+ [cytosol]. L glutamine reversible transport via proton symport, encoded by GNP1 [YDR508C] or AGP1 [YCL025C] or GAP1 [YKR039W] or DIP5 [YPL265W]. MetaNetX MNXR100260.
- L-Glutamate [extracellular space] + H+ [extracellular space] ⇌ L-Glutamate [cytosol] + H+ [cytosol]. L glutamate transport via proton symport  reversible, encoded by AGP1 [YCL025C] or AGP3 [YFL055W] or GAP1 [YKR039W] or STL1 [YDR536W] or DIP5 [YPL265W]. MetaNetX MNXR100300.
- Glycerol [cytosol] ⇌ Glycerol [extracellular space]. Glycerol transport via channel, encoded by FPS1 [YLL043W]. Rhea 29676, 29678; MetaNetX MNXR100343.
- Glycine [extracellular space] + H+ [extracellular space] ⇌ Glycine [cytosol] + H+ [cytosol]. Glycine reversible transport via proton symport, encoded by DIP5 [YPL265W] or GAP1 [YKR039W] or PUT4 [YOR348C] or TAT2 [YOL020W]. Rhea 28901, 28902; MetaNetX MNXR100368.
- Guanosine [extracellular space] + H+ [extracellular space] → Guanosine [cytosol] + H+ [cytosol]. Guanosine transport in via proton symport, no gene assigned. MetaNetX MNXR100434.
- Oxidized glutathione [extracellular space] → Oxidized glutathione [cytosol]. Oxidized glutathione irreversible uniport, no gene assigned. MetaNetX MNXR100443.
- Guanine [extracellular space] + H+ [extracellular space] ⇌ Guanine [cytosol] + H+ [cytosol]. Guanine reversible transport via proton symport, encoded by TPN1 [YGL186C] or FCY2 [YER056C] or FCY21 [YER060W] or FCY22 [YER060W_A]. MetaNetX MNXR100466.
- H2O [extracellular space] ⇌ H2O [cytosol]. H2O transport via diffusion, no gene assigned. Rhea 29668, 29669; MetaNetX MNXR98641.
- Hexadecanoate (n-C16:0) [extracellular space] → Hexadecanoate (n-C16:0) [cytosol]. Hexadecanoate  n C160  transport in via uniport, no gene assigned. Rhea 45257, 45256; MetaNetX MNXR99101.
- Hexadecenoate (n-C16:1) [extracellular space] → Hexadecenoate (n-C16:1) [cytosol]. Hexadecenoate  n C161  transport in via uniport, no gene assigned. MetaNetX MNXR99102.
- H+ [extracellular space] + L-Histidine [extracellular space] ⇌ H+ [cytosol] + L-Histidine [cytosol]. L histidine reversible transport via proton symport, encoded by AGP1 [YCL025C] or GAP1 [YKR039W] or HIP1 [YGR191W] or TAT1 [YBR069C]. Rhea 37049, 37050; MetaNetX MNXR100645.
- H+ [extracellular space] + Hypoxanthine [extracellular space] ⇌ H+ [cytosol] + Hypoxanthine [cytosol]. Hypoxanthine reversible transport via proton symport, no gene assigned. MetaNetX MNXR100748.
- H+ [extracellular space] + L-Isoleucine [extracellular space] ⇌ H+ [cytosol] + L-Isoleucine [cytosol]. L isoleucine reversible transport via proton symport, encoded by AGP1 [YCL025C] or GAP1 [YKR039W] or TAT1 [YBR069C] or BAP2 [YBR068C] or BAP3 [YDR046C]. MetaNetX MNXR100822.
- H+ [extracellular space] + L-Methionine [extracellular space] ⇌ H+ [cytosol] + L-Methionine [cytosol]. L methionine reversible transport via proton symport, encoded by BAP3 [YDR046C] or GAP1 [YKR039W] or AGP1 [YCL025C] or MUP1 [YGR055W] or MUP3 [YHL036W] or BAP2 [YBR068C] or GNP1 [YDR508C]. MetaNetX MNXR101490.
- H+ [extracellular space] + S-Methyl-L-methionine [extracellular space] → H+ [cytosol] + S-Methyl-L-methionine [cytosol]. S methylmethionine permease, encoded by MMP1 [YLL061W]. MetaNetX MNXR101658.
- H+ [extracellular space] + Sodium [cytosol] ⇌ H+ [cytosol] + Sodium [extracellular space]. Sodium proton antiporter  HNA is 11, encoded by NHA1 [YLR138W]. Rhea 29422, 29420; MetaNetX MNXR101803.
- Ammonium [extracellular space] ⇌ Ammonium [cytosol]. Ammonia reversible transport, encoded by MEP2 [YNL142W] or MEP3 [YPR138C] or MEP1 [YGR121C]. Rhea 28749, 28748; MetaNetX MNXR101950.
- H+ [extracellular space] + NMN [extracellular space] → H+ [cytosol] + NMN [cytosol]. Nmntp, no gene assigned. MetaNetX MNXR101973.
- H+ [extracellular space] + Peptide [extracellular space] → H+ [cytosol] + Peptide [cytosol]. Peptide transport in via proton symport, encoded by PTR2 [YKR093W]. MetaNetX MNXR102488.
- H+ [extracellular space] + L-Phenylalanine [extracellular space] ⇌ H+ [cytosol] + L-Phenylalanine [cytosol]. L phenylalanine reversible transport via proton symport, encoded by AGP1 [YCL025C] or GAP1 [YKR039W] or BAP3 [YDR046C] or TAT2 [YOL020W] or BAP2 [YBR068C]. Rhea 28926, 28923; MetaNetX MNXR102635.
- H+ [extracellular space] + Phosphate [extracellular space] ⇌ H+ [cytosol] + Phosphate [cytosol]. Phosphate reversible transport via symport, encoded by GIT1 [YCR098C] or PHO87 [YCR037C] or PHO89 [YBR296C] or PHO84 [YML123C] or PHO91 [YNR013C] or PHO90 [YJL198W]. Rhea 29939, 29941; MetaNetX MNXR102872.
- H+ [extracellular space] + (R)-Pantothenate [extracellular space] ⇌ H+ [cytosol] + (R)-Pantothenate [cytosol]. Pantothenate reversible transport via proton symport, encoded by FEN2 [YCR028C]. MetaNetX MNXR103053.
- H+ [extracellular space] + L-Proline [extracellular space] ⇌ H+ [cytosol] + L-Proline [cytosol]. L proline reversible transport via proton symport, encoded by PUT4 [YOR348C] or GAP1 [YKR039W]. Rhea 28963, 28964; MetaNetX MNXR103211.
- H+ [extracellular space] + Putrescine [extracellular space] → H+ [cytosol] + Putrescine [cytosol]. Putrescine transport in via proton symport, reversible, no gene assigned. Rhea 28891, 28892; MetaNetX MNXR103340.
- H+ [extracellular space] + Pyruvate [extracellular space] → H+ [cytosol] + Pyruvate [cytosol]. Pyruvate transport in via proton symport, encoded by JEN1 [YKL217W]. MetaNetX MNXR103385.
- H+ [extracellular space] + Riboflavin [extracellular space] → H+ [cytosol] + Riboflavin [cytosol]. Riboflavin transport in via proton symport, no gene assigned. MetaNetX MNXR104030.
- H+ [extracellular space] + D-Ribose [extracellular space] → H+ [cytosol] + D-Ribose [cytosol]. Ribose transport in via proton symporter, no gene assigned. MetaNetX MNXR104037.
- H+ [extracellular space] + Thymidine [extracellular space] → H+ [cytosol] + Thymidine [cytosol]. Thymidine transport in via proton symport, no gene assigned. Rhea 29957, 29958; MetaNetX MNXR104818.
- H+ [extracellular space] + Thiamin [extracellular space] → H+ [cytosol] + Thiamin [cytosol]. Thiamine transport in via proton symport, encoded by THI7 [YLR237W] or THI72 [YOR192C] or NRT1 [YOR071C]. MetaNetX MNXR138863.
- H+ [extracellular space] + L-Threonine [extracellular space] ⇌ H+ [cytosol] + L-Threonine [cytosol]. L threonine reversible transport via proton symport, encoded by AGP1 [YCL025C] or TAT1 [YBR069C] or GAP1 [YKR039W] or GNP1 [YDR508C]. Rhea 28886, 28885; MetaNetX MNXR104850.
- H+ [extracellular space] + Thymine [cytosol] ⇌ H+ [cytosol] + Thymine [extracellular space]. Thymine reversible transport via proton antiport, no gene assigned. MetaNetX MNXR104854.
- H+ [extracellular space] + Trehalose [extracellular space] → H+ [cytosol] + Trehalose [cytosol]. Trehalose transport in via proton symporter, no gene assigned. MetaNetX MNXR104932.
- H+ [extracellular space] + L-Tryptophan [extracellular space] ⇌ H+ [cytosol] + L-Tryptophan [cytosol]. L tryptophan reversible transport via proton symport, encoded by TAT2 [YOL020W] or GAP1 [YKR039W] or TAT1 [YBR069C] or BAP2 [YBR068C] or BAP3 [YDR046C]. Rhea 28882, 28881; MetaNetX MNXR104950.
- Tetradecanoate (n-C14:0) [extracellular space] → Tetradecanoate (n-C14:0) [cytosol]. Fatty acid transport, no gene assigned. MetaNetX MNXR99092.
- H+ [extracellular space] + L-Tyrosine [extracellular space] ⇌ H+ [cytosol] + L-Tyrosine [cytosol]. L tyrosine reversible transport via proton symport, encoded by BAP2 [YBR068C] or BAP3 [YDR046C] or TAT1 [YBR069C] or TAT2 [YOL020W] or AGP1 [YCL025C] or GAP1 [YKR039W]. Rhea 28876, 28875; MetaNetX MNXR105003.
- H+ [extracellular space] + Uracil [extracellular space] → H+ [cytosol] + Uracil [cytosol]. Uracil transport in via proton symport, encoded by FUR4 [YBR021W]. Rhea 29242, 29239; MetaNetX MNXR105148.
- 2 H+ [extracellular space] + Urea [extracellular space] ⇌ 2 H+ [cytosol] + Urea [cytosol]. Urea reversible transport via proton symport  2 H, encoded by DUR3 [YHL016C]. MetaNetX MNXR105154.
- H+ [extracellular space] + Uridine [extracellular space] → H+ [cytosol] + Uridine [cytosol]. Uridine transport in via proton symport, encoded by FUI1 [YBL042C]. Rhea 29953, 29954; MetaNetX MNXR105166.
- H+ [extracellular space] + L-Valine [extracellular space] ⇌ H+ [cytosol] + L-Valine [cytosol]. L valine reversible transport via proton symport, encoded by BAP3 [YDR046C] or AGP1 [YCL025C] or GAP1 [YKR039W] or TAT1 [YBR069C] or BAP2 [YBR068C]. MetaNetX MNXR105188.
- Xanthine [extracellular space] ⇌ Xanthine [cytosol]. Xanthine reversible transport, no gene assigned. MetaNetX MNXR105226.
- H+ [extracellular space] + Xanthosine [extracellular space] → H+ [cytosol] + Xanthosine [cytosol]. Xanthosine transport in via proton symport, no gene assigned. Rhea 28940, 28942; MetaNetX MNXR105246.
- Xylitol [extracellular space] ⇌ Xylitol [cytosol]. Xylitol transport via passive diffusion, no gene assigned. MetaNetX MNXR105264.
- D-Xylose [extracellular space] ⇌ D-Xylose [cytosol]. D xylose reversible transport, no gene assigned. MetaNetX MNXR105270.
- Zymosterol [extracellular space] ⇌ Zymosterol [cytosol]. Zymosterol reversible transport, encoded by AUS1 [YOR011W]. MetaNetX MNXR105285.

Genes: BPH1, FCY22, FCY2, TPN1, FCY21, GAP1, ALP1, CAN1, DIP5, GNP1, AGP1, AGP3, UGA4, ITR1, ITR2, BAP3, TAT1, BAP2, LYP1, JEN1, MAL31, MPH2, MPH3, MAL11, HXT16, HXT5, HXT11, HXT17, HXT3, HXT6, HXT10, HXT9, HXT8, HXT2, HXT1, HXT13, HXT7, HXT4, HXT15, SUL1, SUL2, VSB1, PUT4, TAT2, DAL4, DAL5, SAM3, PMA2, PMP1, PMP2, PMA1, VHT1, BIO5, HNM1, AGP2, AUS1, STL1, HXT14, GAL2, FPS1, HIP1, MUP1, MUP3, MMP1, NHA1, MEP2, MEP3, MEP1, PTR2, GIT1, PHO87, PHO89, PHO84, PHO91, PHO90, FEN2, THI7, THI72, NRT1, FUR4, DUR3, FUI1